Reaction: S-adenosyl-L-homocysteine (MNXM1102167) + H(+) (MNXM1) + Ubiquinol (MNXM90307) = S-adenosyl-L-methionine (MNXM1363767) + 3-Demethylubiquinol (MNXM741876)
Mass and charge balanced.

The same reaction in each source database:
- KEGG: S-Adenosyl-L-methionine + 3-Demethylubiquinol <=> S-Adenosyl-L-homocysteine + Ubiquinol

Names: S-adenosyl-L-methionine:3-demethylubiquinol 3-O-methyltransferase; 3-demethylubiquinol 3-O-methyltransferase
EC numbers: 2.1.1.64 (3-demethylubiquinol 3-O-methyltransferase)
Source identifiers: KEGG R12657
MetaNetX MNXR192756
